p-cumate degradation to 2-hydroxypentadienoate

Organisms with evidence: Pseudomonas putida F1, Pseudomonas nitroreducens
Source: MetaCyc
The source copy stores no step order; order and directions below are inferred from shared metabolites.

Identifier: PWY-5163
Pathway class: Aromatic Compound Degradation
Part of: p-cymene degradation; p-cumate degradation
Expected taxonomic range: Pseudomonadota
Key reactions: p-cumate 2,3-dioxygenase

Reaction steps:
1. H+ + p-cumate + NADH + oxygen => (2R,3S)-2,3-dihydroxy-2,3-dihydro-p-cumate + NAD+ (EC 1.14.12.25; RXN-664)
   enzyme: p-cumate 2,3-dioxygenase [Pseudomonas putida], encoded by cmtAa (CBP06_10610) + cmtAb (CBP06_10605) + cmtAc (CBP06_10600) + cmtAd (CBP06_10585)
2. (2R,3S)-2,3-dihydroxy-2,3-dihydro-p-cumate + NAD+ => H+ + 2,3-dihydroxy-p-cumate + NADH (EC 1.3.1.58; RXN-665)
   enzyme: 2,3-dihydroxy-2,3-dihydro-p-cumate dehydrogenase [Pseudomonas putida], encoded by cmtB (Pput_2895)
3. 2,3-dihydroxy-p-cumate + oxygen => 2-hydroxy-3-carboxy-6-oxo-7-methylocta-2,4-dienoate + H+ (EC 1.13.11.M5; RXN-666)
   enzyme: 2,3-dihydroxy-p-cumate 3,4-dioxygenase [Pseudomonas putida], encoded by cmtC (Q51976)
4. 2-hydroxy-3-carboxy-6-oxo-7-methylocta-2,4-dienoate + H+ => 2-hydroxy-7-methyl-6-oxo-2,4-octadienoate + CO2 (EC 4.1.1.M8; RXN-667)
   enzyme: 2-hydroxy-3-carboxy-6-oxo-7-methylocta-2,4-dienoate decarboxylase [Pseudomonas putida], encoded by cmtD (Q51979)
5. 2-hydroxy-7-methyl-6-oxo-2,4-octadienoate + H2O => (2Z)-2-hydroxypenta-2,4-dienoate + H+ + isobutanoate (EC 3.7.1.-; RXN-668)
   enzyme: 2-hydroxy-7-methyl-6-oxo-2,4-octadienoate hydrolase [Pseudomonas putida], encoded by cmtE (Q51980)
   enzyme: 2-hydroxy-6-oxo-7-methyl-octa-2,4-dienoate hydrolase [Pseudomonas nitroreducens], encoded by hbpD (O06648)

Genes (9): cmtAa, cmtAb, cmtAc, cmtAd, cmtB, cmtC, cmtD, cmtE, hbpD
